MNXR134392: (S)-Methylmalonate semialdehyde:oxygen oxidoreductase

Reaction: superoxide (MNXM1107906) + methylmalonate (MNXM1572) = 2-methyl-3-oxopropanoate (MNXM305) + O2 (MNXM735438) + H2O (WATER)
Not balanced or not checked.
Compounds:
- superoxide (MNXM1107906; chebi:18421), O2, charge -1, SMILES [O][O-]
- methylmalonate (MNXM1572; chebi:17453), C4H4O4, charge -2, SMILES CC(C(=O)[O-])C(=O)[O-]
- 2-methyl-3-oxopropanoate (MNXM305; chebi:57700), C4H5O3, charge -1, SMILES CC(C=O)C(=O)[O-]
- O2 (MNXM735438; chebi:15379), O2, charge 0, SMILES O=O
- H2O (WATER; mnx:WATER), H2O, charge 0, SMILES [H]O[H]
EC numbers: 1.2.3.1 (aldehyde oxidase)

The same reaction in each source database:
- ModelSEED rxn02730 ((S)-Methylmalonate semialdehyde:oxygen oxidoreductase): 3 H+ + O2- + Methylmalonate = H2O + O2 + 3-Oxo-2-methylpropanoate
